Organism: Rickettsia rickettsii (strain Sheila Smith)

Sub-pathway: CMP-3-deoxy-D-manno-octulosonate from 3-deoxy-D-manno-octulosonate and CTP
Step 1 of 1: 3-deoxy-manno-octulosonate cytidylyltransferase, gene kdsB (A1G_02975), UniProt A8GRV7, EC 2.7.7.38
  3-deoxy-alpha-D-manno-oct-2-ulosonate + CTP = CMP-3-deoxy-beta-D-manno-octulosonate + diphosphate [RHEA:23448]
  Location: Cytoplasm
  Function: Activates KDO (a required 8-carbon sugar) for incorporation into bacterial lipopolysaccharide in Gram-negative bacteria.
  Evidence for the pathway: by sequence model

Pathway: CMP-3-deoxy-D-manno-octulosonate biosynthesis (nucleotide-sugar biosynthesis) in Rickettsia rickettsii (strain Sheila Smith).
